Category: Mitochondrial complex IV: cytochrome c oxidase subunits
Organism: Homo sapiens
Source: HGNC, mainclass

Members (19):
1. COX4I1, COX4I2, COX5A, COX5B, COX6A1, COX6A2, COX6B1, COX6B2, COX6C, COX7A1, COX7A2, COX7B, COX7B2, COX7C, COX8A, COX8C, MT-CO1, MT-CO2, MT-CO3